Tiotropium: mechanism of bronchodilating action.Notes: Tiotropium lastingly binds with high affinity to muscarinic M3 receptors, thus preventing them from activating the signal transduction pathway involving Gq protein and phospholipase C (PLC)
Pharmacologic rationale underlying the therapeutic effects of tiotropium/olodaterol in COPD. Girolamo Pelaia, et al. Ther Clin Risk Manag. 2015;11:1563-1572. PMC4603718, F1

Tiotropium: mechanism of bronchodilating action.Notes: Tiotropium lastingly binds with high affinity to muscarinic M3 receptors, thus preventing them from activating the signal transduction pathway involving Gq protein and phospholipase C (PLC). As a consequence, the synthesis of the intracellular second messenger inositol 1,4,5-trisphosphate (IP3) is suppressed. Therefore, blockade of muscarinic M3 receptors by tiotropium results in an effective inhibition of bronchoconstriction mediated by IP3-dependent Ca2+ mobilization.

Text mining of the figure suggests these Homo sapiens genes: PLCD4, PLCG2, GNAQ, GNA14, GNA15, PLCB4, PLCB3, PLCG1, PLCZ1, PLCB2, GNA11, PLCD1, PLCE1, PLCD3, PLCB1
